A biosynthetic gene cluster
Organism: Caldimonas brevitalea DSM 7029 (NCBI taxon 413882)
Biosynthetic class: NRPS, Type I
Locus: CP011371, positions 3950755-4056559. Evidence linking the locus to the compound: Knock-out studies [url:https://doi.org/10.1038/s41467-023-42387-z]
Annotation: completeness partial, quality high, entry pending.

Genes, in cluster order
- AAW51_3355 (AKJ30046.1): hypothetical protein
- AAW51_3356 (AKJ30047.1): short-chain dehydrogenase. predicted role: biosynthetic, additional; domain order PKS_KR
- AAW51_3357 (AKJ30048.1): hypothetical protein
- AAW51_3358 (AKJ30049.1): ATP-binding protein. predicted role: other
- AAW51_3359 (AKJ30050.1): transposase. predicted role: other
- AAW51_3360 (AKJ30051.1): transcriptional regulator, TetR family. predicted role: regulatory
- AAW51_3361 (AKJ30052.1): alpha/beta hydrolase. predicted role: biosynthetic, additional; domains PF00561, Abhydrolase_6
- AAW51_3362 (AKJ30053.1): LuxR family transcriptional regulator. predicted role: regulatory
- AAW51_3363 (AKJ30054.1): dihydroxyacetone kinase
- AAW51_3364 (AKJ30055.1): thiamine biosynthesis protein ThiJ
- AAW51_3365 (AKJ30056.1): hypothetical protein
- AAW51_3366 (AKJ30057.1): riboflavin biosynthesis protein RibD
- AAW51_3367 (AKJ30058.1): glucoamylase
- AAW51_3368 (AKJ30059.1): hypothetical protein
- gdnC (AAW51_3369, AKJ30060.1): ABC transporter ATP binding protein/permease. predicted role: transport
- AAW51_3370 (AKJ30061.1): hypothetical protein
- gdnB (AAW51_3371, AKJ30062.1): non-ribosomal peptide synthetase. predicted role: biosynthetic; domain order Condensation_LCL - AMP-binding - PCP - Condensation_LCL - AMP-binding - PCP - Condensation_Dual - AMP-binding - PCP - Condensation_LCL - AMP-binding - PCP - Condensation_LCL - AMP-binding - PCP - Condensation_Dual - AMP-binding - PCP - Condensation_LCL - AMP-binding - PCP - Condensation_Dual - AMP-binding - PCP - Condensation_LCL - AMP-binding - PCP - Condensation_LCL - PCP - Thioesterase
- gdnA (AAW51_3372, AKJ30063.1): non-ribosomal peptide synthetase. predicted role: biosynthetic; domain order Condensation_Starter - AMP-binding - PCP - Condensation_Dual - AMP-binding - PCP - Condensation_Dual - AMP-binding - PCP
- AAW51_3373 (AKJ30064.1): hypothetical protein
- thuE (AAW51_3374, AKJ30065.1): ABC transporter substrate-binding protein. predicted role: biosynthetic, additional
- mcp (AAW51_3375, AKJ30066.1): methyl-accepting chemotaxis protein. predicted role: other
- phaG (AAW51_3376, AKJ30067.1): cation:proton antiporter
- phaF (AAW51_3377, AKJ30068.1): cation:proton antiporter
- phaE (AAW51_3378, AKJ30069.1): monovalent cation/H+ antiporter subunit E
- phaD (AAW51_3379, AKJ30070.1): monovalent cation/H+ antiporter subunit D
- phaC (AAW51_3380, AKJ30071.1): monovalent cation/H+ antiporter subunit C
- phaA (AAW51_3381, AKJ30072.1): monovalent cation/H+ antiporter subunit A
- AAW51_3382 (AKJ30073.1): hypothetical protein
- rnk (AAW51_3383, AKJ30074.1): regulator of nucleoside diphosphate kinase
- AAW51_3384 (AKJ30075.1): 3-demethylubiquinone-9 3-methyltransferase
- AAW51_3385 (AKJ30076.1): hypothetical protein. predicted role: biosynthetic, additional; domains AurF
- AAW51_3386 (AKJ30077.1): para-aminobenzoate synthase, amidotransferase component. predicted role: biosynthetic, additional
- AAW51_3387 (AKJ30078.1): para-aminobenzoate synthase, amidotransferase component. predicted role: biosynthetic, additional
- AAW51_3388 (AKJ30079.1): hypothetical protein
- AAW51_3389 (AKJ30080.1): phenazine antibiotic biosynthesis protein. predicted role: biosynthetic, additional; domain order AMP-binding
- AAW51_3390 (AKJ30081.1): aldehyde dehydrogenase. predicted role: biosynthetic, additional; domains Aldedh
- AAW51_3391 (AKJ30082.1): hypothetical protein
- AAW51_3392 (AKJ30083.1): dehydratase
- acpP (AAW51_3393, AKJ30084.1): polyketide-8 synthase acyl carrier protein. predicted role: biosynthetic, additional; domain order PP-binding
- fabF (AAW51_3394, AKJ30085.1): 3-oxoacyl-ACP synthase. predicted role: biosynthetic; domain order PKS_KS(Iterative-KS)
- fabF (AAW51_3395, AKJ30086.1): 3-oxoacyl-[acyl-carrier-protein] synthase II. predicted role: biosynthetic; domains ketoacyl-synt
- fabZ (AAW51_3396, AKJ30087.1): 3-hydroxyacyl-[acyl-carrier-protein] dehydratase
- fabZ (AAW51_3397, AKJ30088.1): 3-hydroxyacyl-[acyl-carrier-protein] dehydratase. predicted role: biosynthetic, additional
- fabG (AAW51_3398, AKJ30089.1): 3-oxoacyl-ACP reductase. predicted role: biosynthetic, additional; domain order PKS_KR
- AAW51_3399 (AKJ30090.1): isomerase
- AAW51_3400 (AKJ30091.1): branched-chain amino acid aminotransferase. domain order Aminotran_4
- AAW51_3401 (AKJ30092.1): hypothetical protein
- AAW51_3402 (AKJ30093.1): response regulator. predicted role: regulatory
- AAW51_3403 (AKJ30094.1): integral membrane sensor signal transduction histidine kinase. predicted role: regulatory
- AAW51_3404 (AKJ30095.1): hypothetical protein
- AAW51_3405 (AKJ30096.1): cell division inhibitor. predicted role: biosynthetic, additional
- AAW51_3406 (AKJ30097.1): short-chain dehydrogenase. predicted role: biosynthetic, additional; domain order PKS_KR
- AAW51_3407 (AKJ30098.1): membrane-fusion protein. predicted role: transport
- secA (AAW51_3408, AKJ30099.1): preprotein translocase subunit SecA
- yydH (AAW51_3409, AKJ30100.1): putative peptide zinc metalloprotease protein
- AAW51_3410 (AKJ30101.1): hypothetical protein. predicted role: transport
- tolC (AAW51_3411, AKJ30102.1): outer membrane protein. predicted role: transport
- AAW51_3412 (AKJ30103.1): hypothetical protein

References: url:https://doi.org/10.1038/s41467-023-42387-z

This cluster makes glidonin A, Glidonin B, Glidonin C, Glidonin D and 8 more (MIBiG BGC0003023).

Compounds
- glidonin A: C65H98N16O14S, 1358.7169 Da; class Linear; SMILES [H]C(SC)C[C@@H](N)C(N[C@@H](C(N1[C@H](C(N[C@H](C(N[C@H](CC2=CC=CC=C2)C(N3CCC[C@H]3C(N[C@@H](CC4=CNC5=C4C=CC=C5)C(N[C@@H](C(N[C@H](C(N[C@@H](C(N[C@H](C(N[C@H](C(NCCCCN)=O)C)=O)CO)=O)C)=O)C)=O)C(C)C)=O)=O)=O)=O)C(C)C)=O)CCC1)=O)CC(N)=O)=O; structure evidence: NMR [url:https://doi.org/10.1038/s41467-023-42387-z]
- Glidonin B: C65H98N16O15S, 1374.7118 Da; class Linear; SMILES [H]C(S(C)=O)C[C@@H](N)C(N[C@@H](C(N1[C@H](C(N[C@H](C(N[C@H](CC2=CC=CC=C2)C(N3CCC[C@H]3C(N[C@@H](CC4=CNC5=C4C=CC=C5)C(N[C@@H](C(N[C@H](C(N[C@@H](C(N[C@H](C(N[C@H](C(NCCCCN)=O)C)=O)CO)=O)C)=O)C)=O)C(C)C)=O)=O)=O)=O)C(C)C)=O)CCC1)=O)CC(N)=O)=O; structure evidence: NMR [url:https://doi.org/10.1038/s41467-023-42387-z]
- Glidonin C: C66H100N16O14, 1340.7605 Da; class Linear; SMILES CC(C)C[C@@H](N)C(N[C@@H](C(N1[C@H](C(N[C@H](C(N[C@H](CC2=CC=CC=C2)C(N3CCC[C@H]3C(N[C@@H](CC4=CNC5=C4C=CC=C5)C(N[C@@H](C(N[C@H](C(N[C@@H](C(N[C@H](C(N[C@H](C(NCCCCN)=O)C)=O)CO)=O)C)=O)C)=O)C(C)C)=O)=O)=O)=O)C(C)C)=O)CCC1)=O)CC(N)=O)=O; structure evidence: MS/MS [url:https://doi.org/10.1038/s41467-023-42387-z]
- Glidonin D: C66H98N16O15S, 1386.7118 Da; class Linear; SMILES [H]C(SC)C[C@@H](NC([H])=O)C(N[C@@H](C(N1[C@H](C(N[C@H](C(N[C@H](CC2=CC=CC=C2)C(N3CCC[C@H]3C(N[C@@H](CC4=CNC5=C4C=CC=C5)C(N[C@@H](C(N[C@H](C(N[C@@H](C(N[C@H](C(N[C@H](C(NCCCCN)=O)C)=O)CO)=O)C)=O)C)=O)C(C)C)=O)=O)=O)=O)C(C)C)=O)CCC1)=O)CC(N)=O)=O; structure evidence: NMR [url:https://doi.org/10.1038/s41467-023-42387-z]
- Glidonin E: C66H98N16O16S, 1402.7067 Da; class Linear; SMILES [H]C(S(C)=O)C[C@@H](NC([H])=O)C(N[C@@H](C(N1[C@H](C(N[C@H](C(N[C@H](CC2=CC=CC=C2)C(N3CCC[C@H]3C(N[C@@H](CC4=CNC5=C4C=CC=C5)C(N[C@@H](C(N[C@H](C(N[C@@H](C(N[C@H](C(N[C@H](C(NCCCCN)=O)C)=O)CO)=O)C)=O)C)=O)C(C)C)=O)=O)=O)=O)C(C)C)=O)CCC1)=O)CC(N)=O)=O; structure evidence: MS/MS [url:https://doi.org/10.1038/s41467-023-42387-z]
- Glidonin F: C75H116N16O15S, 1512.8527 Da; class Linear; SMILES [H]C(SC)C[C@@H](NC(CCCCCCCCC)=O)C(N[C@@H](C(N1[C@H](C(N[C@H](C(N[C@H](CC2=CC=CC=C2)C(N3CCC[C@H]3C(N[C@@H](CC4=CNC5=C4C=CC=C5)C(N[C@@H](C(N[C@H](C(N[C@@H](C(N[C@H](C(N[C@H](C(NCCCCN)=O)C)=O)CO)=O)C)=O)C)=O)C(C)C)=O)=O)=O)=O)C(C)C)=O)CCC1)=O)CC(N)=O)=O; structure evidence: NMR [url:https://doi.org/10.1038/s41467-023-42387-z]
- Glidonin G: C77H120N16O15S, 1540.8839 Da; class Linear; SMILES [H]C(SC)C[C@@H](NC(CCCCCCCCCCC)=O)C(N[C@@H](C(N1[C@H](C(N[C@H](C(N[C@H](CC2=CC=CC=C2)C(N3CCC[C@H]3C(N[C@@H](CC4=CNC5=C4C=CC=C5)C(N[C@@H](C(N[C@H](C(N[C@@H](C(N[C@H](C(N[C@H](C(NCCCCN)=O)C)=O)CO)=O)C)=O)C)=O)C(C)C)=O)=O)=O)=O)C(C)C)=O)CCC1)=O)CC(N)=O)=O; structure evidence: NMR [url:https://doi.org/10.1038/s41467-023-42387-z]
- Glidonin H: C77H120N16O16S, 1556.8788 Da; class Linear; SMILES [H]C(S(C)=O)C[C@@H](NC(CCCCCCCCCCC)=O)C(N[C@@H](C(N1[C@H](C(N[C@H](C(N[C@H](CC2=CC=CC=C2)C(N3CCC[C@H]3C(N[C@@H](CC4=CNC5=C4C=CC=C5)C(N[C@@H](C(N[C@H](C(N[C@@H](C(N[C@H](C(N[C@H](C(NCCCCN)=O)C)=O)CO)=O)C)=O)C)=O)C(C)C)=O)=O)=O)=O)C(C)C)=O)CCC1)=O)CC(N)=O)=O; structure evidence: NMR [url:https://doi.org/10.1038/s41467-023-42387-z]
- Glidonin I: C78H122N16O15, 1522.9275 Da; class Linear; SMILES CC(C)C[C@@H](NC(CCCCCCCCCCC)=O)C(N[C@@H](C(N1[C@H](C(N[C@H](C(N[C@H](CC2=CC=CC=C2)C(N3CCC[C@H]3C(N[C@@H](CC4=CNC5=C4C=CC=C5)C(N[C@@H](C(N[C@H](C(N[C@@H](C(N[C@H](C(N[C@H](C(NCCCCN)=O)C)=O)CO)=O)C)=O)C)=O)C(C)C)=O)=O)=O)=O)C(C)C)=O)CCC1)=O)CC(N)=O)=O; structure evidence: NMR [url:https://doi.org/10.1038/s41467-023-42387-z]
- Glidonin J: C79H124N16O15S, 1568.9153 Da; class Linear; SMILES [H]C(SC)C[C@@H](NC(CCCCCCCCCCCCC)=O)C(N[C@@H](C(N1[C@H](C(N[C@H](C(N[C@H](CC2=CC=CC=C2)C(N3CCC[C@H]3C(N[C@@H](CC4=CNC5=C4C=CC=C5)C(N[C@@H](C(N[C@H](C(N[C@@H](C(N[C@H](C(N[C@H](C(NCCCCN)=O)C)=O)CO)=O)C)=O)C)=O)C(C)C)=O)=O)=O)=O)C(C)C)=O)CCC1)=O)CC(N)=O)=O; structure evidence: NMR [url:https://doi.org/10.1038/s41467-023-42387-z]
- Glidonin K: C79H124N16O16S, 1584.9102 Da; class Linear; SMILES [H]C(S(C)=O)C[C@@H](NC(CCCCCCCCCCCCC)=O)C(N[C@@H](C(N1[C@H](C(N[C@H](C(N[C@H](CC2=CC=CC=C2)C(N3CCC[C@H]3C(N[C@@H](CC4=CNC5=C4C=CC=C5)C(N[C@@H](C(N[C@H](C(N[C@@H](C(N[C@H](C(N[C@H](C(NCCCCN)=O)C)=O)CO)=O)C)=O)C)=O)C(C)C)=O)=O)=O)=O)C(C)C)=O)CCC1)=O)CC(N)=O)=O; structure evidence: MS/MS [url:https://doi.org/10.1038/s41467-023-42387-z]
- Glidonin L: C80H126N16O15, 1550.9588 Da; class Linear; SMILES CC(C)C[C@@H](NC(CCCCCCCCCCCCC)=O)C(N[C@@H](C(N1[C@H](C(N[C@H](C(N[C@H](CC2=CC=CC=C2)C(N3CCC[C@H]3C(N[C@@H](CC4=CNC5=C4C=CC=C5)C(N[C@@H](C(N[C@H](C(N[C@@H](C(N[C@H](C(N[C@H](C(NCCCCN)=O)C)=O)CO)=O)C)=O)C)=O)C(C)C)=O)=O)=O)=O)C(C)C)=O)CCC1)=O)CC(N)=O)=O; structure evidence: MS/MS [url:https://doi.org/10.1038/s41467-023-42387-z]